HNRNPH2 (heterogeneous nuclear ribonucleoprotein H2 (H))
Signalling relations curated in SPIKE. Organism: Homo sapiens.

Member of: capped, methylated pre-mRNP:CBC complex (complex); Spliceosomal E Complex (complex); Spliceosomal active C complex with lariat containi (complex)
Interacts with: TOB1 [PMID 18377426]; YWHAZ [PMID 15161933]; GRB2 (Y2H) [PMID 17145710]; ACTN2 (IP) [PMID 16713569]